An enzyme

Reaction
  9alpha-copalyl diphosphate = (12E)-9alpha-labda-8(17),12,14-triene + diphosphate

Reactions in KEGG
  9alpha-Copalyl diphosphate <=> (12E)-9alpha-Labda-8(17),12,14-triene + Diphosphate (R09899)

Substrates
  9alpha-copalyl diphosphate

Products
  (12E)-9alpha-labda-8(17),12,14-triene; diphosphate

Pathways
  Diterpenoid biosynthesis (map00904)
  Biosynthesis of secondary metabolites (map01110)

This enzyme is labdatriene synthase.
EC 4.2.3.99
Class: Lyases > Carbon-oxygen lyases > Acting on phosphates
Systematic name: 9alpha-copalyl-diphosphate diphosphate-lyase [(12E)-9alpha-labda-8(17),12,14-triene-forming]
Also called: OsKSL10 (gene name)

Comment
  The enzyme from rice (Oryza sativa), expressed in Escherichia coli, also produces ent-sandaracopimara-8(14),15-diene from ent-copalyl diphosphate, another naturally occuring copalyl isomer in rice (cf. ent-sandaracopimaradiene synthase, EC 4.2.3.29).

Orthologs
  ent-sandaracopimaradiene/labdatriene synthase (KSL10, K14037)

History
  EC 4.2.3.99 created 2012

References
  Morrone D et al. Evident and latent plasticity across the rice diterpene synthase family with potential implications for the evolution of diterpenoid metabolism in the cereals. Biochem J 435:589-95 (2011) PMID:21323642
